Hsd17b4: innate immunity interactions
Curated in InnateDB. Organism: Mus musculus.

Hsd17b4 interacts with Irf8 (physical association; Hsd17b4 dna). chromatin immunoprecipitation array, macrophage, ascites, PMID 21731497